RPL27 (Homo sapiens): relations recorded in Comparative Toxicogenomics Database
This database curates links between chemicals and genes. Its gene-to-gene pairs are inferred by rule, often only because both genes are linked to the same chemical, so the cited papers may not show a direct effect.

RPL27 has its expression controlled by FGF2 [PMID 37664457]; TGFB1 [PMID 20864298].
RPL27 has its state changed by AQP7 [PMID 11972053, 32406909]; AQP9 [PMID 11972053, 19341753, 32406909]; AS3MT [PMID 28537708, 32406909]; CTSL [PMID 23968587, 32406909]; GSTO1 [PMID 16930657, 32406909]; OGA; PNP [PMID 12928150, 19248796, 32406909]; SLCO1B1 [PMID 16479312, 32406909].
RPL27 is affected by 2,4,6-tribromophenol [PMID 31675489]; 2,4-dibromophenyl 2,4,6-tribromophenyl ether [PMID 31675489]; 4,4'-sulfonyldiphenol [PMID 34186270]; Bisphenol B [PMID 34186270]; N(alpha)-methyl-L-tryptophan [PMID 31054353]; Selenium [PMID 19244175]; Vitamin E [PMID 19244175]; all-trans-retinoic acid [PMID 33167477]; aristolochic acid A [PMID 33212167]; arsenite(3-) [PMID 32406909]; benzo[a]pyrene diol epoxide I [PMID 34454013]; bisphenol A [PMID 21786754, 30903817, 37567409]; cobalt dichloride [PMID 19376846]; enzyme inhibitor [PMID 23301498]; fenbuconazole [PMID 15942997]; fenpyroximate [PMID 33512557]; hydralazine [PMID 17183730]; isobutanol [PMID 29432896]; ivermectin [PMID 32959892]; picoxystrobin [PMID 33512557]; pyrimidifen [PMID 33512557]; ribonucleotide; rotenone [PMID 33512557]; sodium arsenite [PMID 30528433]; sunitinib [PMID 31533062].
RPL27 is affected by ursodeoxycholic acid [PMID 18422935]; valproic acid [PMID 17183730].
RPL27 is in a complex with G3BP1.